MNXR179896: R_Intracellular__S__Hydroxyoctanoyl_CoA__transport_between_cytosol_and_peroxisome

Reaction: (3S)-hydroxyoctanoyl-CoA (MNXM1104724) [side 1] = (3S)-hydroxyoctanoyl-CoA (MNXM1104724) [side 2]
Mass and charge balanced. Transport between compartments.
Compounds:
- (3S)-hydroxyoctanoyl-CoA (MNXM1104724; chebi:62617), C29H46N7O18P3S, charge -4, SMILES CCCCC[C@H](O)CC(=O)SCCNC(=O)CCNC(=O)[C@H](O)C(C)(C)COP(=O)([O-])OP(=O)([O-])OC[C@H]1O[C@@H](N2C=NC3=C2N=CN=C3N)[C@H](O)[C@@H]1OP(=O)([O-])[O-]

The same reaction in each source database:
- ModelSEED rxn31578 (R_Intracellular__S__Hydroxyoctanoyl_CoA__transport_between_cytosol_and_peroxisome; R_Intracellular_S__Hydroxyoctanoyl_CoA__transport; R_cxTrasport_C05266): (S)-Hydroxyoctanoyl-CoA [inside] = (S)-Hydroxyoctanoyl-CoA [outside]
